# engulfment and cell motility protein 3
KEGG ortholog K19241
Symbol: ELMO3

Pathways
Bacterial invasion of epithelial cells (map05100)

Genes in model organisms
Homo sapiens (human): ELMO3
Mus musculus (house mouse): Elmo3
Rattus norvegicus (rat): Elmo3
Danio rerio (zebrafish): elmo3

References
Coskun M et al. Control of intestinal promoter activity of the cellular migratory regulator gene ELMO3 by CDX2 and SP1. J Cell Biochem 109:1118-28 (2010) doi:10.1002/jcb.22490
